Organism: Homo sapiens
Source: DisGeNet, disease

Members (3):
1. DHFR, FOLR1, MTHFR

Category: Neurodegeneration Due To Cerebral Folate Transport Deficiency